CRIPT: innate immunity interactions
Curated in InnateDB. Organism: Homo sapiens.

CRIPT interacts with ELAVL1 (physical association; CRIPT rna). anti bait coimmunoprecipitation, epithelial cell, cervical cancer cell line, PMID 19322201